Left side:
- O-phospho-L-serine [O-phosphonato-L-serine(2−)]: CHEBI:57524; formula C3H6NO6P, charge -2; SMILES [NH3+][C@@H](COP(=O)([O-])[O-])C(=O)[O-]
- H(+) [hydron]: CHEBI:15378; formula H, charge 1; SMILES [H+]
Right side:
- phosphoethanolamine [O-phosphonatoethanaminium(1−)]: CHEBI:58190; formula C2H7NO4P, charge -1; SMILES [NH3+]CCOP(=O)([O-])[O-]
- CO2 [carbon dioxide]: CHEBI:16526; formula CO2, charge 0; SMILES O=C=O
Reaction SMILES (left to right): [NH3+][C@@H](COP(=O)([O-])[O-])C(=O)[O-].[H+]>>[NH3+]CCOP(=O)([O-])[O-].O=C=O
Status: approved, chemically balanced.

Enzymes curated in Swiss-Prot (2 proteins, 2 organisms):
- Campylobacter jejuni subsp. jejuni serotype O:2 (strain ATCC 700819 / NCTC 11168): Cj1436c, L-serine phosphate decarboxylase Cj1436c (Q0P8H8; experimental; PMID:34505775)
- Sulfurospirillum multivorans (strain DM 12446 / JCM 15788 / NBRC 109480): SMUL_1544, L-serine phosphate decarboxylase (P0DV65; experimental; PMID:31325159)

Literature: PMID:34505775

These participants make up RHEA:69548: O-phospho-L-serine + H(+) = phosphoethanolamine + CO2
